Nicotinamide mononucleotide adenylyltransferase 1 (gene NMNAT1, UniProt Q9HAN9, HMDBP00335, locus 1p36.22); also called NMN adenylyltransferase 1, NaMN adenylyltransferase 1, Nicotinate-nucleotide adenylyltransferase 1, SubName: Nicotinamide nucleotide adenylyltransferase 1, isoform CRA_a, SubName: cDNA, FLJ96727, Homo sapiens nicotinamide nucleotide adenylyltransferase 1(NMNAT1), mRNA

Organism: Homo sapiens
EC: 2.7.7.1, 2.7.7.18
Location: Nucleus
General function: Involved in nucleotidyltransferase activity
Specific function: Catalyzes the formation of NAD(+) from nicotinamide mononucleotide (NMN) and ATP. Can also use the deamidated form; nicotinic acid mononucleotide (NaMN) as substrate with the same efficiency. Can use triazofurin monophosphate (TrMP) as substrate. Also catalyzes the reverse reaction, i.e. the pyrophosphorolytic cleavage of NAD(+). For the pyrophosphorolytic activity, prefers NAD(+) and NAAD as substrates and degrades NADH, nicotinic acid adenine dinucleotide phosphate (NHD) and nicotinamide guanine dinucleotide (NGD) less effectively. Fails to cleave phosphorylated dinucleotides NADP(+), NADPH and NAADP(+). Protects against axonal degeneration following mechanical or toxic insults.
Domains: CTP_transf_2 (PF01467)

Reactions:
reaction R00137 (experimental data)
Adenosine triphosphate + beta-nicotinate-D-ribonucleotide = Pyrophosphate + Nicotinic acid adenine dinucleotide (experimental data)
Adenosine triphosphate + Nicotinic acid mononucleotide = Pyrophosphate + Nicotinic acid adenine dinucleotide (experimental data; R03005)

Associated metabolites:
Magnesium; NAD; Nicotinamide ribotide; Pyrophosphate; Adenosine triphosphate; Nicotinic acid mononucleotide; Nicotinic acid adenine dinucleotide; NADH; Phosphate

Pathways:
NAD(+) biosynthesis; Nicotinate and nicotinamide metabolism (map00760)

Gene Ontology:
Biological process: NAD biosynthetic process; water-soluble vitamin metabolic process
Cellular component: nucleoplasm
Function: catalytic activity; nucleotidyltransferase activity; transferase activity, transferring phosphorus-containing groups; transferase activity
Molecular function: nicotinamide-nucleotide adenylyltransferase activity; nicotinate-nucleotide adenylyltransferase activity; ATP binding
Process: cofactor metabolic process; coenzyme biosynthetic process; pyridine nucleotide biosynthetic process; nicotinamide nucleotide biosynthetic process; metabolic process; nad biosynthetic process; coenzyme metabolic process; cellular metabolic process; biosynthetic process

References:
PMID 14702039, PMID 15489334, PMID 17081983, PMID 19413330, PMID 11248244, PMID 11027696, PMID 11891043, PMID 12574164, PMID 16118205, PMID 17402747, PMID 11959140, PMID 11751893, PMID 11788603